EC 1.1.1.20: glucuronolactone reductase

Reaction catalysed:
- L-gulono-1,4-lactone + NADP(+) = D-glucurono-3,6-lactone + NADPH + H(+)
Class: Oxidoreductases (EC 1.-.-.-) > Acting on the CH-OH group of donors (EC 1.1.-.-) > With NAD(+) or NADP(+) as acceptor (EC 1.1.1.-)
Rhea reactions: L-gulono-1,4-lactone + NADP(+) = D-glucurono-3,6-lactone + NADPH + H(+) (RHEA:18925)

Swiss-Prot proteins (7 in 7 organisms):
- Bos taurus (Bovine): AKR1A1 (Q3ZCJ2)
- Cricetulus griseus (Chinese hamster) (Cricetulus barabensis griseus): AKR1A1 (O70473)
- Homo sapiens (Human): AKR1A1 (P14550)
- Mus musculus (Mouse): Akr1a1 (Q9JII6)
- Pongo abelii (Sumatran orangutan) (Pongo pygmaeus abelii): AKR1A1 (Q5R5D5)
- Rattus norvegicus (Rat): Akr1a1 (P51635)
- Sus scrofa (Pig): AKR1A1 (P50578)
